MNXR202645: reaction in the MetaNetX namespace

Reaction: CO2 (MNXM13) + heptane (MNXM56143) = hnu (MNXM517) + octanoate (MNXM750)
Not balanced or not checked.

The same reaction in each source database:
- Rhea 77383: hnu + octanoate + H(+) = heptane + CO2
